NAD/NADH phosphorylation and dephosphorylation (MetaCyc pathway)

10 reactions in ModelSEED biochemistry, ordered through shared intermediates.

1. ATP + NAD <=> NADP + ADP + H+
  ATP:NAD+ 2'-phosphotransferase, rxn00077; EC 2.7.1.23; dG'0 -2.0 +/- 0.0 kcal/mol (openTECR)
2. ATP + NADH <=> NADPH + ADP + H+
  ATP:NADH 2'-phosphotransferase, rxn00078; EC 2.7.1.86; dG'0 -2.0 +/- 2.1 kcal/mol (dGPredictor)
3. NAD + NADPH <=> NADH + NADP
  NADPH:NAD+ oxidoreductase, rxn00083; EC 1.6.1.1, 1.6.1.2, 1.6.1.3; dG'0 0.0 +/- 0.1 kcal/mol (eQuilibrator)
4. H2O + NADP => NAD + Phosphate
  NADP+ 2'-phosphohydrolase, rxn00088; EC 3.1.3.-, 3.1.3.2; dG'0 -5.0 +/- 2.1 kcal/mol (dGPredictor)
5. NADH + H+ + Ubiquinone-8 => NAD + Ubiquinol-8
  dihydronicotinamide adenine dinucleotide-coenzyme Q reductase, rxn08975; EC 1.6.5.2, 1.6.5.3, 1.6.5.9
6. NADH + H+ + Ubiquinones <=> NAD + Ubiquinols
  dihydronicotinamide adenine dinucleotide-coenzyme Q reductase, rxn20240; EC 1.6.5.-, 1.6.5.3, 1.6.5.9
7. H2O + NADPH => NADH + Phosphate
  RXN-7703.c, rxn24404; EC 3.1.3.-; dG'0 -5.0 +/- 2.1 kcal/mol (dGPredictor)
8. NADH + H+ + Ubiquinone-9 => NAD + ubiquinol(9)
  dihydronicotinamide adenine dinucleotide-coenzyme Q reductase, rxn36772; EC 1.6.5.2, 1.6.5.3
9. NADH + H+ + Ubidecarenone => NAD + ubiquinol(10)
  dihydronicotinamide adenine dinucleotide-coenzyme Q reductase, rxn36773; EC 1.6.5.2, 1.6.5.3
10. NADH [inside] + 5 H+ [inside] + Ubiquinones [inside] <=> NAD [inside] + 4 H+ [outside] + Ubiquinols [inside]
  Complex I dehydrogenase, rxn37688; EC 1.6.5.3, 7.1.1.2

Classes: NAD Metabolism; Cofactor, Prosthetic Group, Electron Carrier, and Vitamin Biosynthesis